MMP2
Organism: Homo sapiens
Identifier: P08253
Protein name: 72 kDa type IV collagenase

Regulation collected from pathway and interaction resources:
TIMP2 (Metalloproteinase inhibitor 2) inhibits MMP2 [BioGRID, HINT, HPRD, IntAct, Lit-BM-17, SPIKE, Wang; PMID 12032297, 9410885, 10991943, 12023034, 12374789, 12475252, 19010413, 21839835, 33961781, 9182583, 9933646, 17145710]
MMP14 (Matrix metalloproteinase-14) activates MMP2 [ACSN, HPRD, KEGG, SPIKE, Wang; PMID 23691193, 24376839, 14583471, 8663332, 11857380]
TIMP3 (Metalloproteinase inhibitor 3) inhibits MMP2 [BioGRID, HINT, HPRD, KEGG, SPIKE; PMID 10196161, 19643179, 33961781, 7782289, 16189514]
TGFB1 (Transforming growth factor beta-1 proprotein) activates MMP2 [HPRD, Lit-BM-17, SPIKE, Wang; PMID 10652271, 25241761, 16189514]
A2M (Alpha-2-macroglobulin) inhibits MMP2 [BioGRID, HPRD, Lit-BM-17, SIGNOR; PMID 9344465, 25241761]
CLDN1 (Claudin-1) activates MMP2 [HPRD, SPIKE, Wang; PMID 11382769, 16189514]
MMP16 (Matrix metalloproteinase-16) activates MMP2 [ACSN, Wang; PMID 23691193, 24376839]
MMP25 (Matrix metalloproteinase-25) activates MMP2 [HPRD, SIGNOR; PMID 14583471, 8663332]
TIMP1 (Metalloproteinase inhibitor 1) inhibits MMP2 [HINT, HPRD, Lit-BM-17, Wang; PMID 12475252, 19010413]
AR (Androgen receptor) activates MMP2 [SPIKE; PMID 16888681]
ATF2 (Cyclic AMP-dependent transcription factor ATF-2) activates MMP2 [SPIKE, Wang; PMID 17079470]
FGFR1 (Fibroblast growth factor receptor 1) acts on MMP2 [HPRD, PhosphoPoint; PMID 8692946]
FOXM1 (Forkhead box protein M1) activates MMP2 [SPIKE, Wang; PMID 17404569]
GNAI1 (Guanine nucleotide-binding protein G(i) subunit alpha-1) activates MMP2 [SPIKE; PMID 15313914]
PRKCA (Protein kinase C alpha type) acts on MMP2 [PhosphoSite, iPTMnet; PMID 17435175]
PZP (Pregnancy zone protein) inhibits MMP2 [HPRD, SIGNOR; PMID 9344465]
THBS1 (Thrombospondin-1) inhibits MMP2 [HPRD, KEGG, Lit-BM-17, Wang; PMID 10900205]
TP53 (Cellular tumor antigen p53) activates MMP2 [SPIKE, Wang; PMID 18431400]
Signalling regulators without a cited paper, each inhibits MMP2: ATF3, CDKN2A, NQO1, RECK [Wang]; PRSS55, SPZ1 [KEGG]
Signalling regulators without a cited paper, each activates MMP2: BSG, CTNNB1, CYBA, CYBB, ETS1, FOS, FOSL1, FURIN, JUN, JUNB, LEF1, LPAR1, MMP7, MYC, NCF1, NCF2, NCF4, NFKBIA, NOX1, NOX3, ODC1, PRTN3, RAC1, TPSAB1 [Wang]; NCOA1 [KEGG]; NFKB1+RELA [KEGG-MEDICUS]; SRC [KEGG, Wang]
FOSB+JUN complex induces transcription of MMP2 [ExTRI, GEREDB, HTRI, NTNU.Curated, TRRUST; PMID 11414701, 14767528, 15777790, 15994927, 16000878, 16699069, 17079470, 17116726, 17258390, 18288638, 19268464, 19289495, 19940138, 19944019, 20353950, 23799155]
FOSB+JUNB complex induces transcription of MMP2 [ExTRI, GEREDB, HTRI, NTNU.Curated, TRRUST; PMID 11414701, 14767528, 15777790, 15994927, 16000878, 16699069, 17079470, 17116726, 17258390, 18288638, 19268464, 19289495, 19940138, 19944019, 20353950, 23799155]
FOSB+JUND complex induces transcription of MMP2 [ExTRI, GEREDB, HTRI, NTNU.Curated, TRRUST; PMID 11414701, 14767528, 15777790, 15994927, 16000878, 16699069, 17079470, 17116726, 17258390, 18288638, 19268464, 19289495, 19940138, 19944019, 20353950, 23799155]
FOSL1+JUN complex induces transcription of MMP2 [ExTRI, GEREDB, HTRI, NTNU.Curated, TRRUST; PMID 11414701, 14767528, 15777790, 15994927, 16000878, 16699069, 17079470, 17116726, 17258390, 18288638, 19268464, 19289495, 19940138, 19944019, 20353950, 23799155]
FOSL1+JUNB complex induces transcription of MMP2 [ExTRI, GEREDB, HTRI, NTNU.Curated, TRRUST; PMID 11414701, 14767528, 15777790, 15994927, 16000878, 16699069, 17079470, 17116726, 17258390, 18288638, 19268464, 19289495, 19940138, 19944019, 20353950, 23799155]
FOSL1+JUND complex induces transcription of MMP2 [ExTRI, GEREDB, HTRI, NTNU.Curated, TRRUST; PMID 11414701, 14767528, 15777790, 15994927, 16000878, 16699069, 17079470, 17116726, 17258390, 18288638, 19268464, 19289495, 19940138, 19944019, 20353950, 23799155]
FOSL2+JUN complex induces transcription of MMP2 [ExTRI, GEREDB, HTRI, NTNU.Curated, TRRUST; PMID 11414701, 14767528, 15777790, 15994927, 16000878, 16699069, 17079470, 17116726, 17258390, 18288638, 19268464, 19289495, 19940138, 19944019, 20353950, 23799155]
FOSL2+JUNB complex induces transcription of MMP2 [ExTRI, GEREDB, HTRI, NTNU.Curated, TRRUST; PMID 11414701, 14767528, 15777790, 15994927, 16000878, 16699069, 17079470, 17116726, 17258390, 18288638, 19268464, 19289495, 19940138, 19944019, 20353950, 23799155]
FOSL2+JUND complex induces transcription of MMP2 [ExTRI, GEREDB, HTRI, NTNU.Curated, TRRUST; PMID 11414701, 14767528, 15777790, 15994927, 16000878, 16699069, 17079470, 17116726, 17258390, 18288638, 19268464, 19289495, 19940138, 19944019, 20353950, 23799155]
FOS+JUN complex induces transcription of MMP2 [ExTRI, GEREDB, HTRI, NTNU.Curated, TRRUST; PMID 11414701, 14767528, 15777790, 15994927, 16000878, 16699069, 17079470, 17116726, 17258390, 18288638, 19268464, 19289495, 19940138, 19944019, 20353950, 23799155]
FOS+JUNB complex induces transcription of MMP2 [ExTRI, GEREDB, HTRI, NTNU.Curated, TRRUST; PMID 11414701, 14767528, 15777790, 15994927, 16000878, 16699069, 17079470, 17116726, 17258390, 18288638, 19268464, 19289495, 19940138, 19944019, 20353950, 23799155]
FOS+JUND complex induces transcription of MMP2 [ExTRI, GEREDB, HTRI, NTNU.Curated, TRRUST; PMID 11414701, 14767528, 15777790, 15994927, 16000878, 16699069, 17079470, 17116726, 17258390, 18288638, 19268464, 19289495, 19940138, 19944019, 20353950, 23799155]
JUN complex induces transcription of MMP2 [ExTRI, GEREDB, HTRI, NTNU.Curated, TRRUST; PMID 11414701, 14767528, 15777790, 15994927, 16000878, 16699069, 17079470, 17116726, 17258390, 18288638, 19268464, 19289495, 19940138, 19944019, 20353950, 23799155]
JUNB complex induces transcription of MMP2 [ExTRI, GEREDB, HTRI, NTNU.Curated, TRRUST; PMID 11414701, 14767528, 15777790, 15994927, 16000878, 16699069, 17079470, 17116726, 17258390, 18288638, 19268464, 19289495, 19940138, 19944019, 20353950, 23799155]
JUNB+JUND complex induces transcription of MMP2 [ExTRI, GEREDB, HTRI, NTNU.Curated, TRRUST; PMID 11414701, 14767528, 15777790, 15994927, 16000878, 16699069, 17079470, 17116726, 17258390, 18288638, 19268464, 19289495, 19940138, 19944019, 20353950, 23799155]
JUND complex induces transcription of MMP2 [ExTRI, GEREDB, HTRI, NTNU.Curated, TRRUST; PMID 11414701, 14767528, 15777790, 15994927, 16000878, 16699069, 17079470, 17116726, 17258390, 18288638, 19268464, 19289495, 19940138, 19944019, 20353950, 23799155]
JUN+JUNB complex induces transcription of MMP2 [ExTRI, GEREDB, HTRI, NTNU.Curated, TRRUST; PMID 11414701, 14767528, 15777790, 15994927, 16000878, 16699069, 17079470, 17116726, 17258390, 18288638, 19268464, 19289495, 19940138, 19944019, 20353950, 23799155]
JUN+JUND complex induces transcription of MMP2 [ExTRI, GEREDB, HTRI, NTNU.Curated, TRRUST; PMID 11414701, 14767528, 15777790, 15994927, 16000878, 16699069, 17079470, 17116726, 17258390, 18288638, 19268464, 19289495, 19940138, 19944019, 20353950, 23799155]
SP1 (Transcription factor Sp1) induces transcription of MMP2 [DoRothEA-A, ExTRI, HTRI, HTRIdb, IntAct, RegNetwork, TRED, TRRUST, DoRothEA confidence A; PMID 10506168, 15317818, 16453304, 16575904, 17258390, 19061309, 19126647, 19853299, 21045016, 21469139, 21520171]
TFAP2A (Transcription factor AP-2-alpha) induces transcription of MMP2 [DoRothEA-A, ExTRI, GEREDB, HTRI, HTRIdb, RegNetwork, TRED, TRRUST, DoRothEA confidence A; PMID 10506168, 10589685, 11739124, 11773059, 15317818, 17666398, 18980971, 19853299, 19939245, 20145123]
TP53 (Cellular tumor antigen p53) induces transcription of MMP2 [DoRothEA-A, DoRothEA-reviews, ExTRI, GEREDB, HTRI, HTRIdb, NTNU.Curated, PAZAR, RegNetwork, SIGNOR, TFactS, TRED, TRRUST, DoRothEA confidence A; PMID 10029407, 11792711, 17088079, 17258390, 18980971, 19853299, 19939245, 22451655, 23048035, 9343394]
JUN (Transcription factor Jun) induces transcription of MMP2 [ExTRI, GEREDB, KEGG, NTNU.Curated, RegNetwork, TRED, TRRUST, DoRothEA confidence A; PMID 11414701, 14767528, 15212943, 15777790, 16000878, 17116726, 19268464, 19940138, 20353950]
STAT3 (Signal transducer and activator of transcription 3) activates (majority of sources) or inhibits MMP2 [ExTRI, GEREDB, NTNU.Curated, TRRUST, DoRothEA confidence D; PMID 15116091, 16540670, 17533737, 19082717, 19284568, 20069389, 20482858, 20939432, 24287565]
HIF1A (Hypoxia-inducible factor 1-alpha) activates (majority of sources) or inhibits MMP2 [GEREDB, TRRUST, DoRothEA confidence D; PMID 10712429, 16956360, 17332917, 17335808, 17357815, 18570733, 19285046, 19950212]
NFKB1 complex induces transcription of MMP2 [ExTRI, TRRUST; PMID 17498959, 19126647, 19303700, 20352621, 23449973, 24655550]
NFKB1+NFKB2 complex induces transcription of MMP2 [ExTRI, TRRUST; PMID 17498959, 19126647, 19303700, 20352621, 23449973, 24655550]
NFKB1+REL complex induces transcription of MMP2 [ExTRI, TRRUST; PMID 17498959, 19126647, 19303700, 20352621, 23449973, 24655550]
NFKB1+RELA complex induces transcription of MMP2 [ExTRI, TRRUST; PMID 17498959, 19126647, 19303700, 20352621, 23449973, 24655550]
NFKB1+RELB complex induces transcription of MMP2 [ExTRI, TRRUST; PMID 17498959, 19126647, 19303700, 20352621, 23449973, 24655550]
NFKB2 complex induces transcription of MMP2 [ExTRI, TRRUST; PMID 17498959, 19126647, 19303700, 20352621, 23449973, 24655550]
NFKB2+REL complex induces transcription of MMP2 [ExTRI, TRRUST; PMID 17498959, 19126647, 19303700, 20352621, 23449973, 24655550]
NFKB2+RELA complex induces transcription of MMP2 [ExTRI, TRRUST; PMID 17498959, 19126647, 19303700, 20352621, 23449973, 24655550]
NFKB2+RELB complex induces transcription of MMP2 [ExTRI, TRRUST; PMID 17498959, 19126647, 19303700, 20352621, 23449973, 24655550]
REL complex induces transcription of MMP2 [ExTRI, TRRUST; PMID 17498959, 19126647, 19303700, 20352621, 23449973, 24655550]
RELA complex induces transcription of MMP2 [ExTRI, TRRUST; PMID 17498959, 19126647, 19303700, 20352621, 23449973, 24655550]
RELA+RELB complex induces transcription of MMP2 [ExTRI, TRRUST; PMID 17498959, 19126647, 19303700, 20352621, 23449973, 24655550]
RELB complex induces transcription of MMP2 [ExTRI, TRRUST; PMID 17498959, 19126647, 19303700, 20352621, 23449973, 24655550]
REL+RELA complex induces transcription of MMP2 [ExTRI, TRRUST; PMID 17498959, 19126647, 19303700, 20352621, 23449973, 24655550]
REL+RELB complex induces transcription of MMP2 [ExTRI, TRRUST; PMID 17498959, 19126647, 19303700, 20352621, 23449973, 24655550]
ATF3 (Cyclic AMP-dependent transcription factor ATF-3) represses transcription of MMP2 [ExTRI, GEREDB, TRRUST, DoRothEA confidence D; PMID 11792711, 15102941, 15280448, 18377912, 20560878]
CREB1 (Cyclic AMP-responsive element-binding protein 1) induces transcription of MMP2 [ExTRI, NTNU.Curated, TRRUST, DoRothEA confidence D; PMID 10506168, 15280448, 17258390, 19324884, 23799155]
FOXM1 (Forkhead box protein M1) induces transcription of MMP2 [ExTRI, GEREDB, NTNU.Curated, TFe, DoRothEA confidence A; PMID 17404569, 17804744, 19813088, 20154714, 22943878]
ETS1 (Protein C-ets-1) induces transcription of MMP2 [ExTRI, KEGG, NTNU.Curated, RegNetwork, TRED, DoRothEA confidence A; PMID 12039986, 12122099, 16391805, 17088079]
YBX1 (Y-box-binding protein 1) induces transcription of MMP2 [ExTRI, TRRUST, DoRothEA confidence D; PMID 10589685, 12010125, 16079501, 9278454]
AR (Androgen receptor) induces transcription of MMP2 [ExTRI, HTRI, HTRIdb, DoRothEA confidence D; PMID 16888681, 18612129, 20610535]
ETV4 (ETS translocation variant 4) induces transcription of MMP2 [ExTRI, NTNU.Curated, RegNetwork, TRED, TRRUST, DoRothEA confidence A; PMID 10506168, 15317818, 17258390]
JUNB (Transcription factor JunB) induces transcription of MMP2 [ExTRI, HTRI, HTRIdb, NTNU.Curated, DoRothEA confidence D; PMID 16699069, 19289495, 19944019]
NFKB1 (Nuclear factor NF-kappa-B p105 subunit) induces transcription of MMP2 [KEGG, TRRUST, DoRothEA confidence A; PMID 17498959, 19303700, 20352621]
RELA (Transcription factor p65) induces transcription of MMP2 [KEGG, TRRUST, DoRothEA confidence A; PMID 17498959, 19303700, 20352621]
ATF2 (Cyclic AMP-dependent transcription factor ATF-2) induces transcription of MMP2 [ExTRI, GEREDB, TFe, TRRUST, DoRothEA confidence A; PMID 17079470, 17258390]
CTNNB1 (Catenin beta-1) induces transcription of MMP2 [TFactS; PMID 12782598, 17306568]
ESR1 (Estrogen receptor) induces transcription of MMP2 [ExTRI, GEREDB, NTNU.Curated; PMID 18313050, 19861308]
ETS2 (Protein C-ets-2) induces transcription of MMP2 [ExTRI, GEREDB, NTNU.Curated, TRRUST, DoRothEA confidence D; PMID 19939245, 22108824]
POU5F1 (POU domain, class 5, transcription factor 1) induces transcription of MMP2 [ExTRI, GEREDB, NTNU.Curated; PMID 18676852, 24386189]
SP3 (Transcription factor Sp3) induces transcription of MMP2 [DoRothEA-A, ExTRI, HTRI, HTRIdb, TRRUST, DoRothEA confidence A; PMID 10506168, 15317818]
TWIST1 (Twist-related protein 1) induces transcription of MMP2 [ARACNe-GTEx, GEREDB, ReMap, SIGNOR, TRRUST, DoRothEA confidence A; PMID 18353304, 20646316]
ZEB2 (Zinc finger E-box-binding homeobox 2) induces transcription of MMP2 [ExTRI, GEREDB, NTNU.Curated; PMID 15742334, 16391805]
CEBPE (CCAAT/enhancer-binding protein epsilon) induces transcription of MMP2 [ExTRI, JASPAR, TRRUST, DoRothEA confidence C; PMID 19853299]
EGR1 (Early growth response protein 1) represses transcription of MMP2 [ExTRI, NTNU.Curated, PAZAR, DoRothEA confidence D; PMID 22885662]
ETV5 (ETS translocation variant 5) induces transcription of MMP2 [ARACNe-GTEx, TRRUST, DoRothEA confidence D; PMID 22968857]
EZH2 (Histone-lysine N-methyltransferase EZH2) induces transcription of MMP2 [TRRUST; PMID 21629038]
FOSB (Protein FosB) induces transcription of MMP2 [ExTRI, NTNU.Curated; PMID 16699069]
FOXP3 (Forkhead box protein P3) represses transcription of MMP2 [ExTRI, GEREDB, NTNU.Curated; PMID 19628330]
GATA2 (Endothelial transcription factor GATA-2) induces transcription of MMP2 [ExTRI, NTNU.Curated, PAZAR, DoRothEA confidence D; PMID 14512418]
HDAC3 (Histone deacetylase 3) represses transcription of MMP2 [TRRUST; PMID 17079677]
HOXB7 (Homeobox protein Hox-B7) induces transcription of MMP2 [TRRUST, DoRothEA confidence D; PMID 21183939]
HTATIP2 (Protein HTATIP2) represses transcription of MMP2 [TRRUST; PMID 19349353]
KLF4 (Krueppel-like factor 4) induces transcription of MMP2 [TRRUST, DoRothEA confidence D; PMID 22407433]
LEF1 (Lymphoid enhancer-binding factor 1) induces transcription of MMP2 [ExTRI, NTNU.Curated; PMID 22168911]
MAZ (Myc-associated zinc finger protein) induces transcription of MMP2 [GOA; PMID 25487955]
MSC (Musculin) induces transcription of MMP2 [ARACNe-GTEx, TRRUST, DoRothEA confidence A; PMID 18279606]
MZF1 (Myeloid zinc finger 1) represses transcription of MMP2 [ExTRI, NTNU.Curated, TRRUST, DoRothEA confidence D; PMID 22846578]
NR4A1 (Nuclear receptor subfamily 4immunitygroup A member 1) induces transcription of MMP2 [TRRUST, DoRothEA confidence D; PMID 22551568]
PAX6 (Paired box protein Pax-6) induces transcription of MMP2 [DoRothEA-A, ExTRI, PAZAR, TFe, TRRUST, DoRothEA confidence A; PMID 17047041]
PGR (Progesterone receptor) represses transcription of MMP2 [ExTRI, NTNU.Curated; PMID 19426551]
RUNX2 (Runt-related transcription factor 2) induces transcription of MMP2 [SIGNOR, TRRUST, DoRothEA confidence D; PMID 22641097]
SMAD1 (SMAD family member 1) induces transcription of MMP2 [ExTRI, NTNU.Curated; PMID 19056927]
SMAD2 (SMAD family member 2) induces transcription of MMP2 [ExTRI, KEGG, NTNU.Curated; PMID 11262418]
SPI1 (Transcription factor PU.1) represses transcription of MMP2 [ExTRI, NTNU.Curated, PAZAR, RegNetwork, TRED, DoRothEA confidence A; PMID 10867017]
SRF (Serum response factor) induces transcription of MMP2 [GEREDB, HOCOMOCO, JASPAR, TRRUST, DoRothEA confidence A; PMID 12654640]
SSX2 (Protein SSX2) regulates transcription of MMP2 [TRRUST; PMID 15781633]
TFAP2C (Transcription factor AP-2 gamma) induces transcription of MMP2 [PAZAR, TRRUST, DoRothEA confidence A; PMID 19853299]
TWIST2 (Twist-related protein 2) induces transcription of MMP2 [ARACNe-GTEx, JASPAR, TRRUST, DoRothEA confidence A; PMID 20646316]
Transcription factors without a cited paper, each regulates transcription of MMP2: FOS [KEGG, RegNetwork, TRED, DoRothEA confidence A]
hsa-miR-29b targets the mRNA of MMP2 [miRTarBase, ncRDeathDB; PMID 20657750, 22745231, 23254643, 23354167, 24130168, 24130681, 24147037, 26063204, 22716646]
hsa-miR-29c targets the mRNA of MMP2 [miRTarBase; PMID 22745231, 23175151, 23936390, 24130168]
hsa-miR-29a-3p targets the mRNA of MMP2 [miRTarBase; PMID 22745231, 24130168, 26700017]
hsa-miR-106b targets the mRNA of MMP2 [miRTarBase; PMID 24164962, 32699607]
hsa-miR-200a-3p targets the mRNA of MMP2 [miRTarBase, ncRDeathDB; PMID 31772330, 25347277]
hsa-miR-451a targets the mRNA of MMP2 [miRTarBase, ncRDeathDB; PMID 20816946, 27173190]
hsa-miR-125b targets the mRNA of MMP2 [miRTarBase; PMID 27133077]
hsa-miR-130b-3p targets the mRNA of MMP2 [miRTarBase; PMID 25154741]
hsa-miR-143 targets the mRNA of MMP2 [ncRDeathDB; PMID 25270212]
hsa-miR-143* targets the mRNA of MMP2 [ncRDeathDB; PMID 25270212]
hsa-miR-145 targets the mRNA of MMP2 [miRTarBase; PMID 35722425]
hsa-miR-17-5p targets the mRNA of MMP2 [miRTarBase; PMID 20209605]
hsa-miR-200a-5p targets the mRNA of MMP2 [ncRDeathDB; PMID 25347277]
hsa-miR-200b* targets the mRNA of MMP2 [ncRDeathDB; PMID 25347277]
hsa-miR-200b-3p targets the mRNA of MMP2 [ncRDeathDB; PMID 25347277]
hsa-miR-200c targets the mRNA of MMP2 [ncRDeathDB; PMID 25347277]
hsa-miR-200c-5p targets the mRNA of MMP2 [ncRDeathDB; PMID 25347277]
hsa-miR-20a-3p targets the mRNA of MMP2 [miRTarBase; PMID 33788053]
hsa-miR-21 targets the mRNA of MMP2 [ncRDeathDB; PMID 21426775]
hsa-miR-21* targets the mRNA of MMP2 [ncRDeathDB; PMID 21426775]
hsa-miR-221 targets the mRNA of MMP2 [miRTarBase; PMID 24147037]
hsa-miR-29b-1-5p targets the mRNA of MMP2 [ncRDeathDB; PMID 22716646]
hsa-miR-29b-2* targets the mRNA of MMP2 [ncRDeathDB; PMID 22716646]
hsa-miR-338 targets the mRNA of MMP2 [miRTarBase; PMID 33817311]
hsa-miR-449 targets the mRNA of MMP2 [ncRDeathDB; PMID 25487955]
hsa-miR-451b targets the mRNA of MMP2 [ncRDeathDB; PMID 20816946]
hsa-miR-491 targets the mRNA of MMP2 [miRTarBase; PMID 23725476]
hsa-miR-518a-5p targets the mRNA of MMP2 [miRTarBase; PMID 37132750]
hsa-miR-708 targets the mRNA of MMP2 [miRTarBase, ncRDeathDB; PMID 23754151]
hsa-miR-708* targets the mRNA of MMP2 [ncRDeathDB; PMID 23754151]
hsa-miR-767-5p targets the mRNA of MMP2 [miRTarBase; PMID 22745231]
Small molecules without a cited paper, each acts on MMP2: 13342, 2733335, 36314, 3902, 4033 [CancerDrugsDB]
Cleavage at Asn66 by MMP25 [SIGNOR; PMID 14583471]
Cleavage at Asn109 by MMP25 [SIGNOR; PMID 14583471]
Phosphorylation at Ser160 by PRKCA [PhosphoSite]
Phosphorylation at Thr250 by PRKCA [PhosphoSite]
Phosphorylation at Ser365 by PRKCA [PhosphoSite]
Phosphorylation at Thr377 by PRKCA [PhosphoSite]
Phosphorylation at Thr378 by PRKCA [PhosphoSite]
Binding partners, no direction known: APP [HINT, IntAct; PMID 21813640, 25897080, 28106549]; BCAN [HPRD, SPIKE; PMID 10986281, 16189514]; COL1A1 [HPRD, SPIKE; PMID 11368514, 16189514]; COL5A1 [HINT, IntAct; PMID 20979576, 33961781]; FN1 [HINT, Lit-BM-17; PMID 20932906, 33961781]; HSP90AA1 [HPRD, SPIKE; PMID 15146192, 17145710]; LGALS3 [HPRD, InnateDB; PMID 7947821]; THBS2 [HPRD, Lit-BM-17; PMID 10900205]; TIMP4 [HINT, HPRD, Lit-BM-17, SPIKE; PMID 12374789, 12475252, 9182583, 16189514]

Intercellular roles and location: cell surface ligand, ecm, ecm regulator, extracellular, intracellular, receptor, secreted, secreted enzyme, secreted peptidase
NetPath pathways: Advanced glycation end-products (AGE/RAGE); Oncostatin-M (OSM)